SOD2-OT1 (Homo sapiens): relations recorded in Comparative Toxicogenomics Database

SOD2-OT1 is affected by Lactic Acid [PMID 30851411]; S-(1,2-dichlorovinyl)-L-cysteine [PMID 35811015]; aflatoxin B1 [PMID 30157460]; benzo[a]pyrene [PMID 30157460]; lipopolysaccharide [PMID 35811015]; perfluorononanoic acid [PMID 32588087]; perfluorooctane-1-sulfonic acid [PMID 36864359]; sodium arsenite [PMID 28595984]; sunitinib [PMID 31533062].